MNXR166975: reaction in the MetaNetX namespace

Reaction: L-alanine (MNXM1105732) + hexadecanoyl-CoA (MNXM1106160) + H(+) (MNXM1) = CO2 (MNXM13) + CoA (MNXM727276) + 1-deoxy-3-dehydrosphinganine (MNXM97094)
Mass and charge balanced.

The same reaction in each source database:
- Rhea 34535: hexadecanoyl-CoA + L-alanine + H(+) = 1-deoxy-3-dehydrosphinganine + CO2 + CoA
